Glycolysis in Buchnera aphidicola subsp. Acyrthosiphon pisum (strain APS) (Acyrthosiphon pisum symbiotic bacterium)

Class: Carbohydrate degradation

Sub-pathway: D-glyceraldehyde 3-phosphate and glycerone phosphate from D-glucose
Step 2 of 4: Glucose-6-phosphate isomerase, gene pgi (BU573), UniProt P57636, EC 5.3.1.9
  alpha-D-glucose 6-phosphate = beta-D-fructose 6-phosphate [RHEA:11816]
  Location: Cytoplasm
  Evidence for the pathway: by sequence model
Step 3 of 4: ATP-dependent 6-phosphofructokinase, gene pfkA (BU305), UniProt P57391, EC 2.7.1.11
  beta-D-fructose 6-phosphate + ATP = beta-D-fructose 1,6-bisphosphate + ADP + H(+) [RHEA:16109]
  Cofactors: Mg(2+)
  Regulation: Allosterically activated by ADP and other diphosphonucleosides, and allosterically inhibited by phosphoenolpyruvate.
  Location: Cytoplasm
  Function: Catalyzes the phosphorylation of D-fructose 6-phosphate to fructose 1,6-bisphosphate by ATP, the first committing step of glycolysis.
  Evidence for the pathway: by sequence model
Step 4 of 4: Fructose-bisphosphate aldolase class 2, gene fbaA (BU451), UniProt P57526, EC 4.1.2.13
  beta-D-fructose 1,6-bisphosphate = D-glyceraldehyde 3-phosphate + dihydroxyacetone phosphate [RHEA:14729]
  Cofactors: Zn(2+)

Sub-pathway: D-glyceraldehyde 3-phosphate from glycerone phosphate
Step 1 of 1: Triosephosphate isomerase, gene tpiA (BU307), UniProt P57393, EC 5.3.1.1
  D-glyceraldehyde 3-phosphate = dihydroxyacetone phosphate [RHEA:18585]
  Location: Cytoplasm
  Evidence for the pathway: by sequence model

Sub-pathway: pyruvate from D-glyceraldehyde 3-phosphate
Step 1 of 5: Glyceraldehyde-3-phosphate dehydrogenase, gene gapA (BU298), UniProt P57384, EC 1.2.1.12
  D-glyceraldehyde 3-phosphate + phosphate + NAD(+) = (2R)-3-phospho-glyceroyl phosphate + NADH + H(+) [RHEA:10300]
  Location: Cytoplasm
  Function: Catalyzes the oxidative phosphorylation of glyceraldehyde 3-phosphate (G3P) to 1,3-bisphosphoglycerate (BPG) using the cofactor NAD. The first reaction step involves the formation of a hemiacetal intermediate between G3P and a cysteine residue, and this hemiacetal intermediate is then oxidized to a thioester, with concomitant reduction of NAD to NADH. The reduced NADH is then exchanged with the second NAD, and the thioester is attacked by a nucleophilic inorganic phosphate to produce BPG.
  Evidence for the pathway: curator inference
Step 2 of 5: Phosphoglycerate kinase, gene pgk (BU450), UniProt P57525, EC 2.7.2.3
  (2R)-3-phosphoglycerate + ATP = (2R)-3-phospho-glyceroyl phosphate + ADP [RHEA:14801]
  Location: Cytoplasm
Step 3 of 5: 2,3-bisphosphoglycerate-dependent phosphoglycerate mutase, gene gpmA (BU304), UniProt P57390, EC 5.4.2.11
  (2R)-2-phosphoglycerate = (2R)-3-phosphoglycerate [RHEA:15901]
  Function: Catalyzes the interconversion of 2-phosphoglycerate and 3-phosphoglycerate.
  Evidence for the pathway: by sequence model
Step 4 of 5: Enolase, gene eno (BU417), UniProt P57492, EC 4.2.1.11
  (2R)-2-phosphoglycerate = phosphoenolpyruvate + H2O [RHEA:10164]
  Cofactors: Mg(2+)
  Location: Cytoplasm. Secreted. Cell surface
  Evidence for the pathway: by sequence model
Step 5 of 5: Pyruvate kinase, gene pykA (BU319), UniProt P57404, EC 2.7.1.40
  pyruvate + ATP = phosphoenolpyruvate + ADP + H(+) [RHEA:18157]
  Cofactors: Mg(2+), K(+)
  Regulation: Allosterically activated by AMP and by several sugar phosphates. Belongs to type II PK (By similarity).
